CCDC94: innate immunity interactions
Curated in InnateDB. Organism: Homo sapiens.

CCDC94 interacts with EGR1 (physical association; CCDC94 dna). chromatin immunoprecipitation assay, prostate cancer cell line, PMID 19032775